N-Glycan biosynthesis (SABIO-RK pathway)

1. H2O + Dolichyl diphosphate <-> Phosphate + Dolichyl phosphate
2. UDPglucose + Dolichyl phosphate <-> UDP + Dolichyl beta-D-glucosyl phosphate
   dolichyl-phosphate beta-glucosyltransferase (EC 2.4.1.117): Homo sapiens ALG5 (Q9Y673)
   inhibitors (-): Uridine
3. GDPmannose + Dolichyl phosphate <-> GDP + Dolichyl phosphate D-mannose
   dolichyl-phosphate beta-D-mannosyltransferase (EC 2.4.1.83): Saccharomyces cerevisiae DPM1 (P14020)
4. CTP + Dolichol <-> CDP + Dolichyl phosphate
5. Isopentenyl diphosphate + trans,trans-Farnesyl diphosphate <-> Diphosphate + trans,trans,cis-Geranylgeranyl diphosphate
6. Isopentenyl diphosphate + trans,trans,cis-Geranylgeranyl diphosphate <-> Diphosphate + Dehydrodolichol diphosphate
7. UDP-D-glucose + Dolichyl phosphate <-> UDP + Dolichyl beta-D-glucosyl phosphate
8. GDP-D-mannose + Dolichyl phosphate <-> GDP + Dolichyl phosphate D-mannose
9. H2O + Dolichyl phosphate <-> Phosphate + Dolichol
10. H2O + Dolichyl beta-D-glucosyl phosphate <-> D-Glucose + Dolichyl phosphate